Polycyclic aromatic hydrocarbon degradation in Acinetobacter baumannii ATCC 19606 = CIP 70.34 = JCM 6841
Subsystem of Curated model of A. baumannii ATCC 19606 (BioModels MODEL2406250008), a genome-scale metabolic model of Acinetobacter baumannii ATCC 19606 = CIP 70.34 = JCM 6841. It holds 1 reaction and 2 genes.

1. Protocatechuate:oxygen 3,4-oxidoreductase (decyclizing) (R01631), EC 1.13.11.3
   Oxygen + 3,4-Dihydroxybenzoate → 3-Carboxy-cis,cis-muconate + H+  (cytoplasm)
   Genes: PROKKA_02747 and PROKKA_02748